Pathway figure: Reanalysis of 14 designated genes via KEGG pathway enrichment
Paper: TTK, CDC25A, and ESPL1 as Prognostic Biomarkers for Endometrial Cancer. Qiannan Yang, et al. Biomed Res Int. 2020;2020:4625123. PMC7685798, Figure 7
Automatic matches of the figure's words to Homo sapiens gene names (unchecked): SMC3, MDM2, SKP2, MYC, BUB1, PCNA, CDK2, CDK7, CDH1, ORC1, ORC2, ORC3, ORC5

Caption: Reanalysis of 14 designated genes via KEGG pathway enrichment. Three genes (TTK, CDC25A, and ESPL1) were markedly concentrated in the cell cycle pathway. Eps1 means ESPL1. Cdc25A means CDC25A. Mps1 means TTK.
